Curated chemical-gene interactions, Comparative Toxicogenomics Database
Organism: Homo sapiens

The compound results in increased degradation of protein:
- ABCA1 (PMID 16118212)

The compound results in increased phosphorylation of protein:
- ABCA1 (PMID 16118212)

The compound results in decreased activity of protein:
- PON1 (PMID 15375178)

Interactions in context:
- the compound inhibits the reaction [APOA1 protein affects the reaction [ABCA1 protein results in increased transport of Cholesterol]] (PMID 16118212)
- the compound inhibits the reaction [APOA1 protein affects the reaction [ABCA1 protein results in increased transport of Phospholipids]] (PMID 16118212)
- the compound inhibits the reaction [[Ascorbic Acid co-treated with Copper Sulfate] results in decreased activity of PON1 protein] (PMID 12871208)
- the compound inhibits the reaction [PON1 protein results in increased hydrolysis of Paraoxon] (PMID 15375178)

Effects on cell and tissue processes:
- [bisphenol A affects fatty acid derivative metabolic process] which results in increased abundance of the compound analog, in Plasma (PMID 29627605)
- [shuanghuang shengbai affects fatty acid metabolic process] which affects the abundance of the compound, in Lung, Cell Line, Tumor, Serum (PMID 36933457)
- [sodium arsenite affects lipid metabolic process] which results in decreased abundance of the compound, in Hep G2 Cells (PMID 38734222)
- [Pesticides results in increased positive regulation of fatty acid biosynthetic process] which results in increased abundance of the compound, in Liver (PMID 27203212)

Compound: palmitoleic acid (MeSH C008757)
